# trg

Organism: Escherichia coli K-12 MG1655
Source: RegulonDB 14.5
Location: 1492470-1494110, forward strand
Promoter sequences: the transcription start is the capital letter

Genes in order:
1. trg (b1421): methyl-accepting chemotaxis protein Trg

Transcription units:
- trg, from promoter trgp (sigma28), start -31 from trg, sequence tgtgacgcaaagaggtttttggtcataagtaattaccgtcaagtgccgatgactttctatCaggagtaaacctggacgaga; activated by CRP-cyclic-AMP, Fis. Weak evidence, PMID 19843224.
